Sco-GEM: Coelimycin Biosynthesis
Organism: Streptomyces coelicolor A3(2)
8 reactions and 5 genes.
The model file names no subsystems; reactions are grouped by the subsystem or pathway that their identifiers have in BiGG, VMH, KEGG or MetaCyc, so a group may be only a fragment of its pathway.

1. CpkA initiation (CPKS1)
   Acyl carrier protein (specific to coelimycin) + 9 H+ + 3 Malonyl-CoA → 3 CO2 + 3 CoA + 2 H2O + 2,4-Hexadienoyl-ACP (n-C6:2ACP)  (cytoplasm)
   Genes: SCO6275

2. CpkB polyketide elongation 1 (CPKS2)
   4 H+ + 2,4-Hexadienoyl-ACP (n-C6:2ACP) + 2 Malonyl-CoA → 2 CO2 + 2 CoA + 3-Hydroxy-2,4,6-Decatetraenoyl-[acyl-carrier protein] + H2O  (cytoplasm)
   Genes: SCO6274

3. CpkC polyketide elongation 2 and thioester reductase (CPKS3)
   3-Hydroxy-2,4,6-Decatetraenoyl-[acyl-carrier protein] + 3 H+ + Malonyl-CoA + NADH → Acyl carrier protein (specific to coelimycin) + CO2 + CoA + H2O + 5-Hydroxydodeca-2,6,8,10-tetraenal + NAD+  (cytoplasm)
   Genes: SCO6273

4. CpkG transaminase (with L-Ala) (CPKS4a)
   L-Alanine + 5-Hydroxydodeca-2,6,8,10-tetraenal → 1-Aminododeca-2,6,8,10-tetraen-5-ol + Pyruvate  (cytoplasm)
   Genes: SCO6279

5. Flavin dependent epoxidases/dehydrogenases (CPKS5)
   1-Aminododeca-2,6,8,10-tetraen-5-ol + FADH2 + 2 O2 → 6-(3-(prop-1-en-1-yl)-[2,2-bioxiran]-3-yl)-2,3-dihydropyridine + FAD + 3 H2O  (cytoplasm)

6. Putative transmembrane efflux protein CpkF (CPKSt)
   6-(3-(prop-1-en-1-yl)-[2,2-bioxiran]-3-yl)-2,3-dihydropyridine [cytoplasm] → 6-(3-(prop-1-en-1-yl)-[2,2-bioxiran]-3-yl)-2,3-dihydropyridine [extracellular]
   Genes: SCO6278

7. Extracellular spontaneous reaction (CPKS6)
   N-Acetyl-L-Cysteine [extracellular] + 6-(3-(prop-1-en-1-yl)-[2,2-bioxiran]-3-yl)-2,3-dihydropyridine [extracellular] → H2O [cytoplasm] + 2 H+ [cytoplasm] + yellow Cpk compound [extracellular]
   Genes: none (spontaneous)

8. CpkG transaminase (with L-Glu) (CPKS4b)
   L-Glutamate + 5-Hydroxydodeca-2,6,8,10-tetraenal → 1-Aminododeca-2,6,8,10-tetraen-5-ol + 2-Oxoglutarate  (cytoplasm)
   Genes: SCO6279

Genes: SCO6275, SCO6274, SCO6273, SCO6279, SCO6278